Targeting GSK3B pathway may be highly beneficial for curing oral cancer
Glycogen synthase kinase 3 beta: can it be a target for oral cancer. Rajakishore Mishra. Mol Cancer. 2010;9:144-144. PMC2906469, Figure 4

Targeting GSK3β pathway may be highly beneficial for curing oral cancer. Inhibition of GSK3β activity by the activation of several oncogenic pathways in cancer as discussed in the text. Activation of these pathways by several oral cancer etiological factors is interesting and fuel for inactivating GSK3β by targeting its inactivating pathways to promote oral cancer. Two major therapeutic strategies may be adopted to keep GSK3β active. First and the most important will be to (---) prevent the inactivation of GSK3β, by targeting its upstream inhibitory kinases, so that they will remain unassociated. Second will be to (---) reconstitute the active GSK3β (Ala9GSK3β by gene therapy) to affected oral cancer sites.

Text mining of the figure suggests these Homo sapiens genes: EGFR, MTOR, APC
